S0-S1a:*-C1b:*-*
KEGG reaction class RC02814 (atom-type changes at the reaction centre, the different atoms and the matched atoms)

## Substrate-product pairs
  L-Cysteine / Hydrogen sulfide
  L-Homocysteine / Hydrogen sulfide

## Reactions
  L-Cysteine + H2O <=> Hydrogen sulfide + Pyruvate + Ammonia (R00782)
  O-Succinyl-L-homoserine + Hydrogen sulfide <=> L-Homocysteine + Succinate (R01288)
  Hydrogen sulfide + L-Aspartate 4-semialdehyde + 2 Reduced ferredoxin + 2 H+ <=> L-Homocysteine + H2O + 2 Oxidized ferredoxin (R12505)
  L-Homocysteine <=> Hydrogen sulfide + 2-Aminobut-2-enoate (R08633)
  L-Cysteine + Hydrogen cyanide <=> Hydrogen sulfide + 3-Cyano-L-alanine (R03524)
  O-Acetyl-L-serine + Hydrogen sulfide <=> L-Cysteine + Acetate (R00897)
  O-Acetyl-L-homoserine + Hydrogen sulfide <=> L-Homocysteine + Acetate (R01287)
  L-Cysteine + Sulfite <=> Hydrogen sulfide + L-Cysteate (R00901)
  L-Homocysteine + H2O <=> Hydrogen sulfide + Ammonia + 2-Oxobutanoate (R01283)
  L-Serine + Hydrogen sulfide <=> L-Cysteine + H2O (R00891)
  O-Phospho-L-serine + Hydrogen sulfide <=> L-Cysteine + Orthophosphate (R07274)

## Pathways
  Cysteine and methionine metabolism (rn00270)
  Sulfur metabolism (rn00920)
  Metabolic pathways (rn01100)
  Microbial metabolism in diverse environments (rn01120)
  Carbon metabolism (rn01200)
  Sulfur cycle (rn01320)

## Orthologs
  cysteine synthase [EC:2.5.1.47] (K01738)
  cysteine synthase / O-phosphoserine sulfhydrylase / cystathionine beta-synthase [EC:2.5.1.47 2.5.1.65 4.2.1.22] (K10150)
  L-3-cyanoalanine synthase/ cysteine synthase [EC:2.5.1.47 4.4.1.9] (K13034)
  O-acetylhomoserine/O-acetylserine sulfhydrylase [EC:2.5.1.49 2.5.1.47] (K17069)
  cystathionine gamma-lyase / homocysteine desulfhydrase [EC:4.4.1.1 4.4.1.2] (K17217)
  L-aspartate semialdehyde sulfurtransferase [EC:2.8.1.16] (K23975)
  L-aspartate semialdehyde sulfurtransferase ferredoxin (K23976)
